Pathway figure: Schematic depicting the Gcn5-regulated metabolic pathways
Paper: Label-Free Quantitative Proteomics of Lysine Acetylome Identifies Substrates of Gcn5 in Magnaporthe oryzae Autophagy and Epigenetic Regulation. Meiling Liang, et al. mSystems. 2018 Nov-Dec;3(6):e00270-18. PMC6247014, F8

Caption: Schematic depicting the Gcn5-regulated metabolic pathways. Circles represent constituent proteins or protein complexes within each pathway. Abbreviations: G1P, glucose 1-phosphate; G6P, glucose 6-phosphate; F1,6-2P, fructose 1,6-bisphosphate; 1,3-DPGA, 1,3-bisphosphoglyceric acid; 2-PGA, 2-phosphoglyceric acid; PEP, phosphoenolpyruvic acid; T6P, trehalose phosphate; SuccCoA, succinyl-CoA; OX Phos, oxidative phosphorylation; FA, fatty acid; TCA, tricarboxylic acid.
